M-phase inducer phosphatase 3 (gene CDC25C, UniProt P30307, HMDBP08921, locus 5q31); also called Dual specificity phosphatase Cdc25C

Organism: Homo sapiens
Type: enzyme
EC: 3.1.3.48
Location: Nucleus
General function: Involved in protein tyrosine phosphatase activity
Specific function: Functions as a dosage-dependent inducer in mitotic control. Tyrosine protein phosphatase required for progression of the cell cycle. When phosphorylated, highly effective in activating G2 cells into prophase. Directly dephosphorylates CDK1 and activates its kinase activity.
Domains: Rhodanese (PF00581), M-inducer_phosp (PF06617)

Reactions:
Protein tyrosine phosphate + Water = protein tyrosine + Phosphate (experimental data)

Associated metabolites:
Phosphate; Water

Pathways:
Cell cycle (map04110); Oocyte meiosis (map04114); Progesterone-mediated oocyte maturation (map04914)

Gene Ontology:
Biological process: cell division; virus-host interaction; cell proliferation; DNA replication; regulation of mitosis; regulation of cyclin-dependent protein kinase activity; mitosis; G2/M transition of mitotic cell cycle; cell cycle checkpoint; M phase of mitotic cell cycle; traversing start control point of mitotic cell cycle
Cellular component: nucleoplasm; cytosol
Component: cell part; intracellular
Function: protein tyrosine phosphatase activity; phosphoric ester hydrolase activity; phosphatase activity; phosphoprotein phosphatase activity; hydrolase activity; catalytic activity; hydrolase activity, acting on ester bonds
Molecular function: protein tyrosine phosphatase activity
Process: metabolic process; cellular process; m phase of mitotic cell cycle; cellular metabolic process; phosphorus metabolic process; phosphate metabolic process; dephosphorylation; protein amino acid dephosphorylation; m phase; cell cycle phase; cell cycle process

References:
PMID 15489334, PMID 18669648, PMID 18691976, PMID 16964243, PMID 15150265, PMID 18239451, PMID 11139144, PMID 2195549, PMID 11078813, PMID 11304565, PMID 14972559